# conserved oligomeric Golgi complex subunit 3
KEGG ortholog K20290
Symbol: COG3, SEC34

[Diseases]
  Congenital disorders of glycosylation type II (H00119)

[Functional classification]
  KEGG Orthology (KO) > Brite Hierarchies > Protein families: genetic information processing > Membrane trafficking
  Membrane trafficking > Endosome - Golgi transport > Tethering complex > Conserved oligomeric Golgi (COG) complex

[Genes in model organisms]
  Homo sapiens (human): COG3
  Mus musculus (house mouse): Cog3
  Drosophila melanogaster (fruit fly): Cog3
  Caenorhabditis elegans (nematode): cogc-3
  Saccharomyces cerevisiae (budding yeast): COG3
  Arabidopsis thaliana (thale cress): AT1G73430
  Rattus norvegicus (rat): Cog3
  Danio rerio (zebrafish): cog3
  Schizosaccharomyces pombe (fission yeast): cog3
  Oryza sativa japonica (Japanese rice): 4345726

[References]
  Loh E and Hong W. Sec34 is implicated in traffic from the endoplasmic reticulum to the Golgi and exists in a complex with GTC-90 and ldlBp. J Biol Chem 277:21955-61 (2002) doi:10.1074/jbc.M202326200
